Organism: Homo sapiens
Source: CORUM
Cell line: HEK293A cells
Purification: fluorescent resonance energy transfer; confocal microscopy
Reference: PMID 31038917

Subunits (2):
- HTR2A (5-hydroxytryptamine receptor 2A): 5-hydroxytryptamine receptor 2A
- OXTR (oxytocin receptor): Oxytocin receptor

Complex: HTR2A-OXTR complex
The results provide evidence that the formation of stable OTR-5-HTR2A heterocomplexes leads to bidirectional antagonistic receptor-receptor interactions with greater 5-HTR2A dominance. However, unlike previous studies, the antagonists of both OTR and 5-HTR2A did not affect the specific signaling driven by OTR-5-HTR2A heterocomplexes. Moreover, there was no synergistic nor additive effect in Gq-alpha signaling when cells coexpressing both receptors were cotreated with their respective endogenous ligands, OT and 5-HT (PMID: 31038917).
Functions: G protein-coupled receptor signaling pathway; serotonin receptor signaling pathway; calcium ion homeostasis
